MOGAT1 (Homo sapiens): relations recorded in HumanCyc
Pathway Commons derived these pairs by rule from the database's reactions. Any PMIDs belong to those reactions, and may not test the pair.

MOGAT1 catalyses a step that follows the step catalysed by CEL; DAGLA [PMID 14610053]; DAGLB [PMID 14610053]; LIPC; LIPE [PMID 8812477]; LIPF; LIPG; LPL [PMID 1969408]; PLCB1; PLCB2 [PMID 1644792]; PLCB3; PLCB4; PLCD1 [PMID 9588182]; PLCD3; PLCD4; PLCE1 [PMID 11022047]; PLCG1; PLCG2 [PMID 12181444, 12359094]; PLCH1; PLCH2; PLCZ1; PNLIP [PMID 10769148]; PNLIPRP2; PNLIPRP3; PNPLA2.
MOGAT1 catalyses a step that follows the step catalysed by PNPLA3; PNPLA4; SAMD8; SGMS1 [PMID 17449912]; SGMS2.
MOGAT1 catalyses a step that precedes the step catalysed by AACS [PMID 7061490, 10843999, 12618427, 12623130, 12824082, 14970677 and 3 more]; ABHD14B [PMID 31478652]; ACAA1 [PMID 6766863, 11330072]; ACAA2 [PMID 18371312]; ACAT1 [PMID 5725512, 17371050]; ACAT2 [PMID 15733928]; ACLY [PMID 1371749, 2295639, 12618427, 12824082, 14970677, 22102020 and 7 more]; ACSBG1 [PMID 10954726, 12618427, 12824082, 12975357, 14970677, 16371355 and 1 more]; ACSBG2 [PMID 10954726, 12618427, 12824082, 12975357, 14970677, 16371355 and 3 more]; ACSF3 [PMID 21846720]; ACSL1 [PMID 1531127, 10548543, 12618427, 12824082, 14970677, 15292367 and 3 more]; ACSL3 [PMID 1531127, 10548543, 11889465, 12525535, 12618427, 12824082 and 7 more]; ACSL6 [PMID 10548543, 12618427, 12824082, 14970677, 15655248, 17379924 and 2 more]; ACSM1 [PMID 10434065, 11470804]; ACSM3; ACSM4; ACSM5; ACSM6; ACSS1; ACSS2 [PMID 10843999, 12618427, 12623130, 12824082, 14970677, 25838202]; ACSS3; ALDH1B1; ALDH3A1 [PMID 6884990, 12810727]; ALDH3B1 [PMID 6884990, 12810727]; ALDH3B2 [PMID 6884990, 12810727].
MOGAT1 catalyses a step that precedes the step catalysed by ALDH6A1 [PMID 1527093, 10947204]; BCKDHA [PMID 2365818, 3718468, 9621512]; BCKDHB [PMID 2365818, 3718468, 9621512]; CEL; CPT1A [PMID 44, 3955080, 7551818, 7977144, 8214594, 8491807 and 29 more]; CPT1B [PMID 44, 3955080, 7551818, 7977144, 8214594, 8491807 and 29 more]; CPT1C [PMID 44, 3955080, 7551818, 7977144, 8214594, 8491807 and 28 more]; CPT2 [PMID 44, 1528846, 3955080, 7551818, 7977144, 8214594 and 29 more]; DBT [PMID 2365818, 3718468, 9621512]; DHTKD1 [PMID 23141293]; DLD [PMID 2365818, 3718468, 9621512]; HADHB [PMID 7639525]; LIPC; LIPE [PMID 8812477]; LIPF; LIPG; LPL [PMID 1969408]; PNLIP [PMID 10769148]; PNLIPRP2; PNLIPRP3; PNPLA2; PNPLA3; PNPLA4; SCP2 [PMID 10706581]; SLC27A2 [PMID 10198260, 10479480, 10749848, 11591435, 11980911, 12618427 and 9 more].
MOGAT1 catalyses a step that precedes the step catalysed by SLC27A4 [PMID 9, 2009, 10518211, 12856180, 15653672, 16357361 and 4 more]; SLC27A5 [PMID 10479480, 10749848, 11980911, 12618427, 12824082, 14970677 and 5 more].
MOGAT1 controls consumption of 2-monoglyceride [PMID 12618427, 12824082, 14970677, 25838202].
MOGAT1 controls production of 1,2-diglyceride.